Mg (cpd00254) in ModelSEED biochemistry

formula Mg, charge 2, mass 24.0; SMILES [Mg+2]; InChIKey JLVVSXFLKOJNIY-UHFFFAOYSA-N

Synonyms: MAGNESIUM ION; Magnesium; Magnesium cation; Magnesium ion; Magnesium(2+); Mg(2+); Mg++; Mg+2

KEGG C00305; MetaCyc MG+2; ChEBI 18420; BiGG mg2

Formed in:
- Chlorophyllide + Phytyl diphosphate <=> PPi + Mg + Bacterio-pheophytins (rxn03280)
- H+ [outside] + Citrate [outside] + Mg [outside] <=> H+ [inside] + Citrate [inside] + Mg [inside] (rxn05214)
- H+ [outside] + Mg [outside] + Isocitrate [outside] <=> H+ [inside] + Mg [inside] + Isocitrate [inside] (rxn05589)
- Mg [inside] <=> Mg [outside] (rxn05616, EC 1.A.35.-.-)
- 2 H+ [inside] + Mg [outside] <=> 2 H+ [outside] + Mg [inside] (rxn08921)
- H2O [inside] + ATP [inside] + Mg [outside] => ADP [inside] + Phosphate [inside] + H+ [inside] + Mg [inside] (rxn08924, EC 3.6.3.2, 7.2.2.m)
- Citrate [outside] + Mg [outside] <=> Citrate [inside] + Mg [inside] (rxn11078)
- H+ [outside] + Mg [inside] <=> H+ [inside] + Mg [outside] (rxn13722)
- H+ + Chlorophyll a <=> Mg + Pheophytins (rxn14340)
- 2 H+ + Chlorophyllide <=> Mg + Pheophorbide a (rxn15901, EC 4.99.1.10)
- O2 + Chlorophyllide <=> Mg + Dinoflagellate luciferin (rxn45869)
- H+ + Chlorophyll a <=> Mg + pheophytin a (rxn53360)
- 2 H+ + chlorophyllide a <=> Mg + Pheophorbide a (rxn53361)
- ATP [outside] + Phosphate [inside] + Mg [outside] <=> ATP [inside] + Phosphate [outside] + Mg [inside] (rxn55960)
- Mg [inside] + 2 Na+ [outside] <=> Mg [outside] + 2 Na+ [inside] (rxn56125)
Consumed in:
- H2O + ATP + Mg + Protoporphyrin <=> ADP + Phosphate + 3 H+ + Mg-protoporphyrin IX (rxn02733, EC 6.6.1.1)
- H2O + ATP + Mg + Protoporphyrin <=> ADP + Phosphate + 3 H+ + Mg-protoporphyrin IX (rxn48871)